Narrative review of the role of the Notch signaling pathway in rheumatoid arthritis
A narrative review of the role of the Notch signaling pathway in rheumatoid arthritis. Yue Zhuang, et al. Ann Transl Med. 2022 Mar;10(6):371. PMC9011276, F1

Basic cascade of intracellular Notch signaling. DLL, Delta-like; NICD, Notch intracellular domain; CSL, CBF1/Su(H)/LAG1; CO-R, co-repressor; CO-A, co-activator.
